3-ketodihydrosphingosine reductase TSC10 (TSC10, YBR265W, UniProt P38342); also called 3-dehydrosphinganine reductase, KDS reductase, Temperature-sensitive CSG2 suppressor protein 10

Organism: Saccharomyces cerevisiae S288C
EC: 1.1.1.102
Location: Endoplasmic reticulum membrane; Single-pass membrane protein (Potential)
General function: Involved in oxidoreductase activity
Specific function: Catalyzes the reduction of 3-ketodihydrosphingosine (KDS) to dihydrosphingosine (DHS)

Reactions
hydron + NADPH + 3-Dehydrosphinganine => NADP + Sphinganine
3-Dehydrosphinganine + NADPH + hydron <=> Sphinganine + NADP

Pathways
Biosynthesis of unsaturated fatty acids (PW002403); Sphingolipid metabolism (PW002479); Biosynthesis of unsaturated fatty acids (ec01040); Sphingolipid metabolism (ec00600)

Metabolites
NAD; 3-Dehydrosphinganine; Sphinganine; NAD(+); NADPH; NADP; hydron

Gene Ontology
Function: catalytic activity; binding; oxidoreductase activity
Process: metabolic process; oxidation reduction

References
PMID 8465606, PMID 7813418, PMID 9804843, PMID 14562095, PMID 14562106